Pathway figure: ERK1/2 and CaMKII pathways are associated with BPA-mediated cardiac fibrosis and dysfunction
Paper: Bisphenol A (BPA) and Cardiovascular or Cardiometabolic Diseases. Jeong-Hun Kang, et al. J Xenobiot. 2023 Dec;13(4). PMC10745077, F7
Automatic matches of the figure's words to Homo sapiens gene names (unchecked): ANGPT2, VPS51, MAPK3, MAPK1, DST, PRKAR1A, PRKAR1B, PRKAR2A, PRKAR2B, PRKACA, PRKACB, PRKACG, CALM1, CALM2, CALM3, KRIT1, CAMKMT, CAMK2G

Caption: ERK1/2 and CaMKII pathways are associated with BPA-mediated cardiac fibrosis and dysfunction. Black arrows indicate activation cascades. Ang, angiotensin; CaM, Ca2+/calmodulin; CaMKII, Ca2+/calmodulin-dependent protein kinase II; ERK1/2, extracellular signal-regulated protein kinase 1/2; PKA, protein kinase A; ROS, reactive oxygen species
